Text mining of the figure suggests these Homo sapiens genes: MUC1, NOTCH3, STAT3
Text mining of the figure suggests these Mus musculus genes: Muc1, Notch3, Stat3

Caption: Conceptual model of the effects of 15-LOX-1 on the PPAR-δ–IL-6/STAT3 signaling pathway in relation to colorectal tumorigenesis.
Paper: 15-Lipoxygenase-1 suppression of colitis-associated colon cancer through inhibition of the IL-6/STAT3 signaling pathway. Fei Mao, et al. FASEB J. 2015 Jun;29(6):2359-2370. PMC4447220, F6
Pathway figure: Conceptual model of the effects of 15-LOX-1 on the PPARD–IL-6/STAT3 signaling pathway in relation to colorectal tumorigenesis
